Gene list: Periodic genes peaking at 90 to 99% of the cell cycle
Species: Schizosaccharomyces pombe
Database: Cyclebase 3.0 (Santos et al. 2015, PMID:25378319)
Description: Peak time is given as a percentage of the cycle, counted from cell division.
Parent terms: is a Cell-cycle periodic genes (top 500 by Cyclebase rank)

Genes (116):
- aah1 (GPI-anchored glycosyl hydrolase family 13 protein): (rank 27, peak 94%)
- ace2 (DNA-binding transcription factor Ace2): (rank 15, peak 92%)
- agn2 (glucan endo-1,3-alpha-glucosidase Agn2): (rank 312, peak 98%)
- alp31 (tubulin-specific chaperone cofactor A Alp31): (rank 422, peak 98%)
- aly2 (arrestin Aly1-like protein): (rank 248, peak 96%)
- aly3 (arrestin-related substrate adaptor Aly3): (rank 216, peak 95%)
- ams1 (alpha-mannosidase): (rank 225, peak 93%)
- ams2 (GATA-type transcription factor Ams2): (rank 22, peak 97%)
- bet1 (SNARE protein Bet1): (rank 13, peak 96%)
- cdc13 (G2/M B-type cyclin Cdc13): (rank 163, peak 95%)
- cdc15 (F-BAR domain protein Cdc15): (rank 11, peak 92%)
- cdc18 (MCM loader): (rank 12, peak 95%)
- cdc20 (DNA polymerase epsilon catalytic subunit Cdc20): (rank 127, peak 91%)
- cdt1 (DNA replication licensing factor Cdt1): (rank 65, peak 95%)
- cdt2 (WD repeat protein Cdt2): (rank 14, peak 96%)
- chr4 (SEL1/TPR repeat protein1, 3-beta-glucan synthase regulatory factor Chf3/Chr4): (rank 66, peak 98%)
- chs2 (chitin synthase-like protein 2): (rank 59, peak 92%)
- cid13 (cytoplasmic poly(A) polymerase Cid13): (rank 343, peak 91%)
- cig2 (G1/S-specific B-type cyclin Cig2): (rank 38, peak 98%)
- csc1 (FHA domain-containing protein): (rank 461, peak 98%)
- csr101 (sec14 family protein): (rank 370, peak 97%)
- ctp1 (CtIP family endonuclease): (rank 99, peak 99%)
- cts2 (chitinase): (rank 111, peak 97%)
- dbl4 (ubiquitin-protein ligase): (rank 290, peak 94%)
- dfg502 (mannan endo-1,6-alpha-mannosidase): (rank 41, peak 93%)
- dph6 (endoribonuclease): (rank 154, peak 94%)
- dut1 (deoxyuridine 5'-triphosphate nucleotidohydrolase): (rank 4, peak 99%)
- ecm33 (extracellular leucine-rich repeat domain, receptor L domain-like Ecm33): (rank 24, peak 91%)
- emp24 (COPII-coated vesicle-associated protein Emp24): (rank 427, peak 99%)
- eng1 (cell septum surface endo-1,3-beta-glucanase Eng1): (rank 21, peak 99%)
- etd1 (Spg1-binding protein Etd1): (rank 30, peak 91%)
- exg1 (cell wall glucan 1,6-beta-glucosidase Exg1): (rank 5, peak 95%)
- fin1 (NIMA-like serine/threonine protein kinase Fin1): (rank 47, peak 96%)
- fkh2 (DNA-binding forkhead transcription factor Fkh2): (rank 35, peak 90%)
- fsh2 (serine hydrolase-like protein): (rank 204, peak 91%)
- fyu1 (UTP-glucose-1-phosphate uridylyltransferase): (rank 80, peak 98%)
- gas5 (1,3-beta-glucanosyltransferase Gas5): (rank 16, peak 97%)
- gpi13 (pig-O family ethanolamine phosphate transferase): (rank 200, peak 90%)
- gto2 (alpha-glucosidase): (rank 191, peak 92%)
- hri1 (eIF2 alpha kinase Hri1): (rank 168, peak 98%)
- hsk1 (Dbf4(Dfp1)-dependent protein kinase Hsk1): (rank 187, peak 93%)
- ies4 (Ino80 complex subunit Ies4): (rank 256, peak 93%)
- imp2 (F-BAR domain protein Imp2): (rank 76, peak 95%)
- kap111 (karyopherin Kap111): (rank 192, peak 99%)
- klp5 (kinesin-8 family plus-end directed microtubule motor Klp5): (rank 69, peak 93%)
- knh4 (protein knh4): (rank 183, peak 98%)
- mac1 (protein Mac1): (rank 40, peak 94%)
- man1 (LEM domain-containing protein Man1): (rank 116, peak 96%)
- mde6 (muskelin): (rank 178, peak 94%)
- meu29 (protein meu29): (rank 54, peak 94%)
- mfm2 (M-factor precursor Mfm2): (rank 283, peak 97%)
- mik1 (M phase inhibitor protein kinase Mik1): (rank 51, peak 97%)
- mmp2 (endopeptidase catalytic subunit): (rank 211, peak 97%)
- mob1 (Sid2-Mob1 kinase complex regulatory subunit Mob1): (rank 118, peak 97%)
- mrc1 (claspin): (rank 33, peak 98%)
- msh6 (DNA mismatch repair protein): (rank 50, peak 98%)
- mug124 (protein mug124): (rank 412, peak 96%)
- mug165 (protein mug165): (rank 298, peak 92%)
- mug5 (protein mug5): (rank 345, peak 99%)
- myp2 (Myo3-like myosin II heavy chain myp2): (rank 49, peak 91%)
- nbl1 (borealin N terminal domain-containing protein): (rank 371, peak 93%)
- ndk1 (nucleoside diphosphate kinase Ndk1): (rank 351, peak 94%)
- nrm1 (protein nrm1): (rank 58, peak 98%)
- par2 (serine/threonine protein phosphatase PP2A regulatory subunit B-56 Par2): (rank 78, peak 99%)
- pds5 (sister chromatid cohesion factor Pds5): (rank 384, peak 97%)
- pgm1 (phosphoglucomutase): (rank 77, peak 98%)
- pin1 (peptidyl-prolyl cis-trans isomerase Pin1): (rank 173, peak 97%)
- pof3 (F-box protein Pof3): (rank 181, peak 93%)
- pol1 (DNA-directed DNA polymerase alpha catalytic subunit POL1): (rank 61, peak 98%)
- psm3 (cohesin subunit Psm3): (rank 73, peak 98%)
- psy1 (plasma membrane SNARE Psy1): (rank 93, peak 94%)
- pun1 (SUR7 family protein): (rank 39, peak 93%)
- pxl1 (paxillin-like protein Pxl1): (rank 7, peak 92%)
- qtr1 (queuine tRNA-ribosyltransferase): (rank 85, peak 95%)
- rad21 (mitotic cohesin complex non-SMC subunit Rad21): (rank 94, peak 96%)
- rad51 (RecA family recombinase RAD51): (rank 272, peak 96%)
- rcl1 (rRNA processing protein): (rank 271, peak 97%)
- rep2 (transcriptional activator MBF subunit Rep2): (rank 144, peak 92%)
- rgs1 (G-protein-signaling regulator Rgs1): (rank 158, peak 93%)
- rho4 (Rho family GTPase Rho4): (rank 64, peak 96%)
- rmi1 (RecQ mediated genome instability protein Rmi1): (rank 472, peak 93%)
- rpc17 (DNA-directed RNA polymerase III subunit Rpc17): (rank 103, peak 97%)
- rum1 (CDK inhibitor Rum1): (rank 114, peak 96%)
- set10 (ribosomal lysine methyltransferase Set10): (rank 106, peak 93%)
- sid2 (serine/threonine protein kinase (NDR family) Sid2): (rank 83, peak 93%)
- slp1 (ubiquitin ligase Slp1): (rank 2, peak 91%)
- sly1 (SNARE-binding protein Sly1): (rank 462, peak 92%)
- spk1 (MAP kinase Spk1): (rank 407, peak 91%)
- spn2 (septin spn2): (rank 389, peak 96%)
- spn7 (meiotic septin Spn7): (rank 388, peak 90%)
- spo12 (Spo12 family nuclear protein): (rank 42, peak 93%)
- SPOM_SPAC1687.17C (Der1 family protein): (rank 259, peak 97%)
- SPOM_SPAC17H9.18C (uncharacterized protein): (rank 52, peak 95%)
- SPOM_SPAC24H6.13 (Ca(2+) transporter): (rank 366, peak 90%)
- SPOM_SPAC57A7.07C (homocysteine methyltransferase): (rank 346, peak 94%)
- SPOM_SPBC19C2.10 (BAR adaptor protein): (rank 307, peak 93%)
- SPOM_SPBC19G7.04 (protein-DNA covalent cross-linking repair protein): (rank 57, peak 90%)
- SPOM_SPBC26H8.13C (Siva family protein): (rank 414, peak 92%)
- SPOM_SPBC27.05 (uncharacterized protein): (rank 74, peak 96%)
- SPOM_SPBC31F10.17C (uncharacterized protein): (rank 36, peak 97%)
- SPOM_SPBC800.11 (inosine-uridine-preferring nucleoside hydrolase): (rank 174, peak 99%)
- SPOM_SPCC1020.13C (DDHD family phospholipase): (rank 327, peak 92%)
- SPOM_SPCC126.12 (NGG1 interacting factor 3 family protein): (rank 443, peak 98%)
- SPOM_SPCC306.11 (uncharacterized protein): (rank 293, peak 98%)
- SPOM_SPCC576.06C (tyrosine--tRNA (Tyr) ligase): (rank 358, peak 90%)
- srw1 (substrate-specific mitotic G1 APC coactivator Srw1/Ste9): (rank 68, peak 96%)
- ste6 (RasGEF Ste6): (rank 377, peak 98%)
- ste7 (meiosis specific arrestin family membrane adaptor Ste7): (rank 424, peak 90%)
- teb1 (Myb family telomere binding protein): (rank 435, peak 95%)
- top1 (DNA topoisomerase I): (rank 150, peak 91%)
- tos4 (transcription factor): (rank 10, peak 99%)
- tps1 (alpha,alpha-trehalose-phosphate synthase (UDP-forming)): (rank 367, peak 98%)
- trm734 (protein Trm734): (rank 146, peak 92%)
- uds1 (septation protein Uds1): (rank 3, peak 97%)
- uro1 (uricase): (rank 416, peak 92%)
- wss2 (ubiquitin/metalloprotease fusion protein): (rank 338, peak 98%)
